# Tlr3 (toll-like receptor 3)

Organism: Rattus norvegicus
Source: PhosphoSitePlus regulatory sites

Modified sites with a known effect (1):
- Y760 phosphorylation: EQFEYTAyIIHAQKD | domain TIR | process: cell growth, induced; transcription, induced | PMID 24526685

Protein type: Membrane protein, integral; Receptor, cytokine
UniProt: Q7TNI8
